Relations of Homo sapiens 3-cyano-L-alanine in Recon X, through Pathway Commons
These relations were computed from reaction records, so a cited paper may support only one of the underlying steps.

3-cyano-L-alanine is produced from gamma-glutamyl-beta-aminopropiononitrile [PMID 1968061]; gamma-glutamyl-beta-cyanoalanine [PMID 1968061].
3-cyano-L-alanine is used to produce gamma-glutamyl-beta-aminopropiononitrile [PMID 1968061]; gamma-glutamyl-beta-cyanoalanine [PMID 1968061].
3-cyano-L-alanine reacts with L-glutamate(1-) [PMID 1968061].